alpha-mannan degradation locus of Bacteroides thetaiotaomicron (PUL0557)
============================================================

Experimentally studied polysaccharide utilization locus (dbCAN-PUL).
Substrate: alpha-mannan
Direction: degradation
Organism: Bacteroides thetaiotaomicron
Genome: AE015928.1 , 3262908-3288188
Loci: BT2620-BT2632
Evidence: gene deletion mutant and growth assay
PMID: 25567280
CAZyme families: GH97,GH67,GH76,GH92,GH76,GH125
Paper: Human gut Bacteroidetes can utilize yeast mannan through a selfish mechanism. 25567280, Nature. 2015 Jan 8;517(7533):165-169. doi: 10.1038/nature13995.

Yeasts, which have been a component of the human diet for at least 7,000 years, possess an elaborate cell wall alpha-mannan. The influence of yeast mannan on the ecology of the human microbiota is unknown. Here we show that yeast alpha-mannan is a viable food source for the Gram-negative bacterium Bacteroides thetaiotaomicron, a dominant member of the microbiota. Detailed biochemical analysis and targeted gene disruption studies support a model whereby limited cleavage of alpha-mannan on the surface generates large oligosaccharides that are subsequently depolymerized to mannose by the action of periplasmic enzymes. Co-culturing studies showed that metabolism of yeast mannan by B. thetaiotaomicron presents a 'selfish' model for the catabolism of this difficult to breakdown polysaccharide. Genomic comparison with B. thetaiotaomicron in conjunction with cell culture studies show that a cohort of highly successful members of the microbiota has evolved to consume sterically-restricted yeast glycans, an adaptation that may reflect the incorporation of eukaryotic microorganisms into the human diet.

Genes in order:

BT_2620, 1-1950 (-): CAZyme, GH97
BT_2621, 1976-3286 (-)
BT_2622, 3295-5463 (-): CAZyme, GH67
BT_2623, 5560-7113 (-): CAZyme, GH76
BT_2624, 7129-8094 (-)
BT_2625, 8106-10088 (-)
BT_2626, 10099-13203 (-): transporter, TC 1.B.14.6.1
BT_2627, 13237-14541 (-)
BT_2628, 15032-19069 (-): transcription factor, HTH_AraC,DBD-SUPERFAMILY + 0035607
BT_2629, 19280-21562 (+): CAZyme, GH92
BT_2630, 21616-22566 (+)
BT_2631, 22619-23776 (+): CAZyme, GH76
BT_2632, 23836-25281 (+): CAZyme, GH125